Genetic Risk Factors for Pancreatic Disorders
Genetic Risk Factors for Pancreatic Disorders. David C Whitcomb. Gastroenterology. ;144(6):1292-1302. PMC3684061, Figure 4

A combination of factors contribute to pancreatitis. The first hit increases susceptibility to injury, whereas the second hit affects the immune response (and includes leukocytes, such as M2 macrophages) to promote stellate cell-associated fibrosis. Alcohol could injure the pancreas via its effects on acinar cells, but it is probably more important in the second group, as a modifier of the immune response. For example it could promote a Th17-cell response, or act directly on stellate cells (dashed lines). Altered trypsin functions in acinar cells or ducts could also initiate disease. In either case, similar second hit factors then contribute to development of fibrosis (via variants in SPINK1 and/or CTRC). Severe acute pancreatitis involves widespread pancreatic necrosis (about 90% of tissue), which leads directly to scaring and fibrosis in the recovery phase. Obese patients could have areas of adipose tissue that contain local necrosis of acinar tissue, which has been linked to lipotoxicity. Progressive fibrosis could occur in patients with RAP. Other pathways include autoimmune pancreatitis in which the pathway to fibrosis is less well understood.

Automatic matches of the figure's words to Homo sapiens gene names (unchecked): CLDN2, PRSS1, SPINK1, CTRC, CFTR, CASR
